A compound

[Properties]
- Sequence: Tyr Gly Gly Phe Met Arg Gly Leu
- Type: Peptide
- Organism: Homo sapiens

[Classification]
- Bioactive peptides > Neuropeptides > Endogenous opioid peptide

This compound is Met-enkephalin-Arg-Gly-Leu.
KEGG compound C16042

[Cross-references]
- PubChem: 47205352
- ChEBI: 80264
- NIKKAJI: J374.467A
